Pathway figure: Flow Photochemistry as a Tool in Organic Synthesis
Paper: Flow Photochemistry as a Tool in Organic Synthesis. Thomas H. Rehm. Chemistry. 2020 Dec 18;26(71):16952-16974. PMC7821313, F21

Caption: Top: Proposed diazo anhydride formation in the photochemical reaction pathway of light‐induced C−H arylation of arenes. Bottom: Examples for arene and heteroarene substrate scope for photocatalytic C−H arylation.
